1,5-galactarolactone (cpd32793) in ModelSEED biochemistry

formula C6H7O7, charge -1, mass 191.117; SMILES O=C([O-])[C@H]1OC(=O)[C@H](O)[C@@H](O)[C@H]1O; InChIKey YLKFQNUGXOLRNI-KXMYSMCESA-M

Synonyms: (2S,3R,4S,5R)-3,4,5-trihydroxy-6-oxotetrahydro-2H-pyran-2-carboxylate; 1,5-galactarolactone(1-); D-galactaro-1,5-lactone; galactaro-1,5-lactone; galactaro-1,5-lactone(1-); galactarolactone; galactarolactone(1-)

MetaCyc CPD-17138; ChEBI 83383

Formed in:
- NAD + galacturonate <=> NADH + H+ + 1,5-galactarolactone (rxn47419)
Consumed in:
- 1,5-galactarolactone <=> 1,4-galactarolactone (rxn41414, EC 5.4.1.4)
- 1,5-galactarolactone <=> D-galactaro-1,4-lactone (rxn52114)
- H2O + 1,5-galactarolactone <=> H+ + D-Mucic acid (rxn57327)